Reaction: PMF [side 1] + Glu-Trp-Ala [side 1] = PMF [side 2] + Glu-Trp-Ala [side 2]
Mass and charge balanced. Transport between compartments.

The same reaction in each source database:
- BiGG: H+ [cytosol] + Glutamyl-Tryptophanyl-Alanine [cytosol] = H+ [extracellular] + Glutamyl-Tryptophanyl-Alanine [extracellular]
- VMH: h [extracellular] + Glutamyl-Tryptophanyl-Alanine [extracellular] => h [cytosol] + Glutamyl-Tryptophanyl-Alanine [cytosol]

Names: Transport of GluTrpAla, Extracellular

Source identifiers: BiGG GLUTRPALAt, VMH GLUTRPALAt
MetaNetX MNXR157841
